dihydroorotase
EC 3.5.2.3
Class: Hydrolases > Acting on carbon-nitrogen bonds, other than peptide bonds > In cyclic amides
Systematic name: (S)-dihydroorotate amidohydrolase
Also called: carbamoylaspartic dehydrase; dihydroorotate hydrolase

## Reaction
* (S)-dihydroorotate + H2O = N-carbamoyl-L-aspartate

## Reactions in KEGG
* (S)-Dihydroorotate + H2O <=> N-Carbamoyl-L-aspartate (R01993)

## Substrates
* (S)-dihydroorotate; H2O

## Products
* N-carbamoyl-L-aspartate

## Pathways
* Pyrimidine metabolism (map00240)
* Metabolic pathways (map01100)

## Orthologs
* carbamoyl-phosphate synthase / aspartate carbamoyltransferase / dihydroorotase (CAD, K11540): human CAD
* dihydroorotase (URA4, pyrC, K01465): budding yeast URA4; Arabidopsis PYR4; E. coli pyrC

## History
* EC 3.5.2.3 created 1961

## References
* Cooper C and Wilson DW. Biosynthesis of pyrimidines. Fed Proc 13:194 (1954)
* LIEBERMAN I and KORNBERG A. Enzymatic synthesis and breakdown of a pyrimidine, orotic acid. I. Dihydroortic acid, ureidosuccinic acid, and 5-carboxymethylhydantoin. J Biol Chem 207:911-24 (1954) PMID:13163076
